Type: phenotype
Organism: Homo sapiens

Curated causal relations that act on it:
BRCA1-B complex (complex: tetra-mu3-sulfido-tetrairon, TOPBP1, BRIP1, BRCA1-BARD1 complex) up-regulates [this phenotype] (indirect).
  Evidence (PMID 25400280): Another BRCA1 complex, the BRCA1–B complex containing BRCA1/TopBP1 and BACH1 (also known and BRIP1/FANCJ) has been reported to play a role in HR and S‐phase cell cycle arrest. The exact role of this complex in HR remains unclear, although it is assumed that BACH1, a DNA helicase, contributes to end resection (possibly through its helicase activity) and RPA loading, whereas TopBP1 is required for ATR activation and subsequent S‐phase checkpoint activation

Regulated entity: G1/S_transition_checkpoint
Identifier: SIGNOR-PH147